GEMIN7 (gem (nuclear organelle) associated protein 7)
Signalling relations curated in SPIKE. Organism: Homo sapiens.

- Interacts with: STRAP [PMID 15848170]; SMN1 (IP) [PMID 16189514]; GOLM1 (IP) [PMID 16169070]; KAT5 (IP) [PMID 16169070]; GEMIN6 (IP) [PMID 16189514]